MNXR199967: reaction in the MetaNetX namespace

Reaction: 2-oxoglutarate (MNXM1368744) + H(+) (MNXM1) + myxochelin B (MNXM62860) = myxochelin aldehyde intermediate (MNXM1559852) + L-glutamate (MNXM741173)
Mass and charge balanced.
Compounds:
- 2-oxoglutarate (MNXM1368744; chebi:16810), C5H4O5, charge -2, SMILES O=C([O-])CCC(=O)C(=O)[O-]
- H(+) (MNXM1; mnx:PROTON), H, charge 1, SMILES [H+]
- myxochelin B (MNXM62860; chebi:7061), C20H25N3O6, charge 0, SMILES NC[C@H](CCCCNC(=O)C1=C(O)C(O)=CC=C1)NC(=O)C1=C(O)C(O)=CC=C1
- myxochelin aldehyde intermediate (MNXM1559852; metacycM:CPD-25916), C20H22N2O7, charge 0, SMILES O=C[C@H](CCCCNC(=O)C1=C(O)C(O)=CC=C1)NC(=O)C1=C(O)C(O)=CC=C1
- L-glutamate (MNXM741173; chebi:29985), C5H8NO4, charge -1, SMILES [NH3+][C@@H](CCC(=O)[O-])C(=O)[O-]
EC numbers: 2.6.1

The same reaction in each source database:
- MetaCyc RXN-23315: myxochelin aldehyde intermediate + L-glutamate => myxochelin B + 2-oxoglutarate + H+
